Protoporphyrin-IX biosynthesis in Sulfurovum sp. (strain NBC37-1)

Class: Porphyrin-containing compound metabolism

Sub-pathway: 5-aminolevulinate from L-glutamyl-tRNA(Glu)
Step 1 of 2: Glutamyl-tRNA reductase, gene hemA (SUN_0638), UniProt A6Q7Y8, EC 1.2.1.70
  (S)-4-amino-5-oxopentanoate + tRNA(Glu) + NADP(+) = L-glutamyl-tRNA(Glu) + NADPH + H(+) [RHEA:12344]
  Evidence for the pathway: by sequence model
Step 2 of 2: Glutamate-1-semialdehyde 2,1-aminomutase, gene hemL (SUN_1254), UniProt A6Q9P9, EC 5.4.3.8
  (S)-4-amino-5-oxopentanoate = 5-aminolevulinate [RHEA:14265]
  Cofactors: pyridoxal 5'-phosphate
  Location: Cytoplasm
  Evidence for the pathway: by sequence model

Sub-pathway: coproporphyrinogen-III from 5-aminolevulinate
Step 2 of 4: Porphobilinogen deaminase, gene hemC (SUN_0634), UniProt A6Q7Y4, EC 2.5.1.61
  4 porphobilinogen + H2O = hydroxymethylbilane + 4 NH4(+) [RHEA:13185]
  Cofactors: dipyrromethane
  Evidence for the pathway: by sequence model
Step 4 of 4: Uroporphyrinogen decarboxylase, gene hemE (SUN_1613), UniProt A6QAQ4, EC 4.1.1.37
  uroporphyrinogen III + 4 H(+) = coproporphyrinogen III + 4 CO2 [RHEA:19865]
  Location: Cytoplasm
  Function: Catalyzes the decarboxylation of four acetate groups of uroporphyrinogen-III to yield coproporphyrinogen-III.
  Evidence for the pathway: by sequence model
